The roles of apoptosis, autophagy and unfolded protein response in arbovirus, influenza virus, and HIV infections
The roles of apoptosis, autophagy and unfolded protein response in arbovirus, influenza virus, and HIV infections. Parvaneh Mehrbod, et al. Virulence. 2019;10(1):376-413. PMC6527025, Figure 1

Autophagy Signaling During Arbovirus Infection.There are five possible mechanisms for modulating viral replication which include: a) some arboviruses such as DENV and JEV can use amphisome formation for their entry and replication; b) several arboviruses such as DENV, ZIKV, JEV, CHIKV and TBEV exert diverse mechanisms to induce autophagosome formation to enhance viral replication/translation complexes. DENV is associated with NS4A in up-regulating PI3K-dependent autophagy. CHIKV induces the IRE1α–XBP-1 pathway in conjunction with ROS-mediated mTOR inhibition; c) DENV benefits from autophagy activation by using lipid droplets as an energy source for replication; d) Viruses such as DENV-2 and CHIKV can increase their replication by prolonging cell survival and preventing cell death; and d) VSV appears to suppress IFN signaling by conjugated Atg5-Atg12, leading to an effective virus-suppressing immune response [modified from []] . DENV: Dengue virus; ZIKV: Zika virus; JEV: Japanese encephalitis virus; CHIKV: Chikungunya virus; TBEV: tick-borne encephalitis virus; VSV: vesicular stomatitis virus.

Text mining of the figure suggests these Homo sapiens genes: IFNA1, IRF3, ATG12, NFKB1, MAVS, ATG5
